Caption: Metabolic pathways for degradation of 2,4-dichlorophenoxyacetic acid (2,4-D) in bacteria. Enzymes involved are (a) α-ketoglutarate-dependent 2,4-D dioxygenase; (b) 2,4-dichlorophenol-6-monooxygenase; (c) 3,5-dichlorocatechol 1,2-dioxygenase; (d) 2,4-D dehalogenase; (e) 4-chlorophenoxyacetate monoxygenase; (f) 2,4-dichlorophenol-6-monooxygenase; and (g) 4-chlorocatechol 1,2-dioxygenase
Paper: Degradation of 2,4-D by plant growth-promoting Cupriavidus sp. DSPFs: role in mitigating herbicide toxicity in soil and enhancing crop production. Sandesh E. Papade, et al. Microbiol Spectr. 2025 Nov;13(11). PMC12584615, F1
Pathway figure: Metabolic pathways for degradation of 2,4-dichlorophenoxyacetic acid (2,4-D) in bacteria
